MNXR164598: reaction in the MetaNetX namespace

Reaction: NADH (MNXM10) + H(+) (MNXM1) + 4,4-dimethyl-5alpha-cholest-8-en-3beta-ol (MNXM5534) + O2 (MNXM735438) = 4beta-hydroxymethyl-4alpha-methyl-5alpha-cholesta-8-en-3beta-ol (MNXM819208) + NAD(+) (MNXM8) + H2O (WATER)
Mass and charge balanced.
Compounds:
- NADH (MNXM10; chebi:57945), C21H27N7O14P2, charge -2, SMILES NC(=O)C1=CN([C@@H]2O[C@H](COP(=O)([O-])OP(=O)([O-])OC[C@H]3O[C@@H](N4C=NC5=C4N=CN=C5N)[C@H](O)[C@@H]3O)[C@@H](O)[C@H]2O)C=CC1
- H(+) (MNXM1; mnx:PROTON), H, charge 1, SMILES [H+]
- 4,4-dimethyl-5alpha-cholest-8-en-3beta-ol (MNXM5534; chebi:87044), C29H50O, charge 0, SMILES CC(C)CCC[C@@H](C)[C@H]1CC[C@H]2C3=C(CC[C@]12C)[C@@]1(C)CC[C@H](O)C(C)(C)[C@@H]1CC3
- O2 (MNXM735438; chebi:15379), O2, charge 0, SMILES O=O
- 4beta-hydroxymethyl-4alpha-methyl-5alpha-cholesta-8-en-3beta-ol (MNXM819208; metacycM:CPD-21734), C29H50O2, charge 0, SMILES CC(C)CCC[C@@H](C)[C@H]1CC[C@H]2C3=C(CC[C@]12C)[C@@]1(C)CC[C@H](O)[C@](C)(CO)[C@@H]1CC3
- NAD(+) (MNXM8; chebi:57540), C21H26N7O14P2, charge -1, SMILES NC(=O)C1=CC=C[N+]([C@@H]2O[C@H](COP(=O)([O-])OP(=O)([O-])OC[C@H]3O[C@@H](N4C=NC5=C4N=CN=C5N)[C@H](O)[C@@H]3O)[C@@H](O)[C@H]2O)=C1
- H2O (WATER; mnx:WATER), H2O, charge 0, SMILES [H]O[H]

The same reaction in each source database:
- MetaCyc RXN-20120: 4,4-dimethyl-5alpha-cholesta-8-en-3beta-ol + dioxygen + NADH + H+ => 4beta-hydroxymethyl-4alpha-methyl-5alpha-cholesta-8-en-3beta-ol + H2O + NAD+
